Organism: Homo sapiens
Source: CPAD, cancer

Members (8):
1. FBXL20, ID1, LRRC3B, MAL, PPARG, RACK1, SIX1, SOX17

Category: Esophageal cancer